cycloxaprid
Laodelphax striatellus, Comparative Toxicogenomics Database, MeSH C583366

Effects on cell and tissue processes:
- cycloxaprid results in decreased response to insecticide, in Tissues (PMID 28991400)
- [cycloxaprid results in decreased response to insecticide] which results in decreased susceptibility to cycloxaprid, in Tissues (PMID 28991400)
